OptFlux repository model iMA871: Biomass reactions - Biomass formation
Organism: an organism that the file does not name
1 reaction.

1. Artificial reaction (1024)
   61 H2O_H2O + 0.00244 Deoxyribonucleic acid + 0.01814 Ribonucleic acid + 61 ATP_C10H16N5O13P3 + 0.263 Protein + Artificial metabolite. A group of small molecules found in the biomass + 0.38 Cellwall (1 g dry cellwall) + Artificial metabolite. The metabolites found in the biomass. Measured in grams => 61 Orthophosphate_H3O4P + 61 ADP_C10H15N5O10P2  (cytoplasm)